Organism: Caenorhabditis elegans

Components:
1. egl-1 (Programmed cell death activator egl-1, UniProt O61667)
2. ced-9 (Apoptosis regulator ced-9, UniProt P41958)

PDB structures: 1TY4
Evidence: physical interaction evidence used in manual assertion (ECO:0000353); intact:EBI-1040390
References: PMID 10846174, PMID 12894216, PMID 15383288

Complex: ced-9-egl-1 complex
Complex Portal accession: CPX-398

Complex plays a major role in programmed cell death (apoptosis). Egl-1 binds to and directly inhibits the activity of ced-9, releasing the cell death activator ced-4 from the ced-9-ced-4 complex and allowing ced-4 to activate the cell-killing caspase ced-3.

Properties: The complex melting temperature is 74 degrees Celsius.

Gene Ontology: positive regulation of apoptotic process (GO:0043065)